# AT4G05160, 4-coumarate--CoA ligase-like 7 (Arabidopsis thaliana)

Lipid-related gene in the LIPID MAPS Proteome Database (LMP009728). Gene ID 825864. UniProt Q9M0X9.

Synonyms: C17L7.80; C17L7_80
Alternate names: 4-coumarate--CoA ligase-like 7
EC Number: 6.2.1.-
Summary: Encodes a peroxisomal protein involved in the activation of fatty acids through esterification with CoA. At4g05160 preferentially activates fatty acids with medium chain length (C6:0 and C7:0) as well as even-numbered long-chain fatty acids (C14:0, C16:0 and C18:0). At4g05160 was also able to catalyze the conversion of OPC-6:0 to its CoA ester and is therefore thought to be involved in the peroxisomal β-oxidation steps of jasmonic acid biosynthesis.
Biophysicochemical Properties: Kinetic parameters: KM=9 uM for nonanoic acid;
Function: Contributes to jasmonic acid biosynthesis by initiating the beta-oxidative chain shortening of its precursors. {ECO:0000269 PubMed:15677481}.
Induction: By methyl jasmonate. {ECO:0000269 PubMed:15677481}.
Similarity: Belongs to the ATP-dependent AMP-binding enzyme family. {ECO:0000305}.
Subcellular Location: Peroxisome {ECO:0000269 PubMed:15677481}.
KEGG pathways: Phenylpropanoid biosynthesis; Ubiquinone and other terpenoid-quinone biosynthesis
GO function: ATP binding (IEA); fatty-acyl-CoA synthase activity (IDA); ligase activity (IEA)
GO process: jasmonic acid biosynthetic process (IDA); oxylipin biosynthetic process (IEA)
GO component: peroxisome (IDA)
Domains: AMP-binding enzyme C-terminal domain; AMP-binding, conserved site; AMP-dependent synthetase/ligase